# Phelan-McDermid syndrome
KEGG disease H01238
Also called: Chromosome 22q13.3 deletion syndrome
Category: Chromosomal abnormality

Phelan-McDermid syndrome is a genetic disorder caused by a microdeletion on chromosome 22. It is characterized by severe expressive-language delay, mild mental retardation, hypotonia, joint laxity, dolichocephaly, and minor facial dysmorphisms. It has been indicated that this syndrome may also be caused by mutations in the SHANK3/PROSAP2 gene.

Genes
SHANK3 (SH3 and multiple ankyrin repeat domains 3)

Pathways
Glutamatergic synapse (hsa04724)

Classification
Human diseases in ICD-11 classification > 20 Developmental anomalies > Chromosomal anomalies, excluding gene mutations > LD44  Deletions of the autosomes

Cross-references
ICD-11: LD44.NY
ICD-10: Q93.5
MeSH: C536801
OMIM: 606232

References
Bonaglia MC et al. Disruption of the ProSAP2 gene in a t(12;22)(q24.1;q13.3) is associated with the 22q13.3 deletion syndrome. Am J Hum Genet 69:261-8 (2001) doi:10.1086/321293
